Pyruvate Dehydrogenase Deficiency (E2)
Source: PathBank, through Pathway Commons. Organism: Homo sapiens.
Genes (21): ACO2, CS, DHTKD1, DLAT, DLD, DLST, FH, IDH3A, IDH3B, IDH3G, MDH1, MPC1, PC, PDHA1, PDHB, SDHA, SDHB, SDHC, SDHD, SUCLG1, SUCLG2
Small molecules (23): (S)-malic acid; 2-oxoglutaric acid; ADP; ATP; Coenzyme A; FAD; FADH2; NAD(+); NADH; QH2; acetyl-CoA; cis-aconitic acid; citric acid; coenzyme Q10; fumaric acid; hydrogencarbonate; hydron; isocitric acid; oxaloacetic acid; phosphate(3-); pyruvic acid; succinic acid; succinyl-CoA
Pathway Commons derived these pairs by rule from the database's reactions. Any PMIDs belong to those reactions, and may not test the pair.

Network:
ACO2 catalyses a step that precedes the step catalysed by IDH3A, IDH3B, IDH3G [PMID 1052766, 1946331, 4336621, 10419470, 10601238, 14555658 and 8 more].
CS catalyses a step that precedes the step catalysed by ACO2 [PMID 106132, 1052766, 1946331, 6824331, 9630632, 9792662 and 10 more]; DHTKD1 [PMID 2188967, 6824331, 9727038, 9792662, 9809442, 11752427 and 4 more]; DLAT [PMID 3174635, 6824331, 9045657, 9792662, 9809442, 16049940 and 3 more]; DLD [PMID 106132, 1429740, 1542694, 2188967, 2914958, 3174635 and 24 more]; DLST [PMID 106132, 1542694, 2188967, 6824331, 8076640, 9727038 and 12 more]; PDHA1, PDHB [PMID 3174635, 6824331, 9045657, 9792662, 9809442, 9933076 and 7 more]; SUCLG1, SUCLG2 [PMID 9765291, 9933076, 13783048, 16006620].
DHTKD1 catalyses a step that precedes the step catalysed by SUCLG1, SUCLG2.
DLAT catalyses a step that precedes the step catalysed by CS [PMID 3174635, 6824331, 9045657, 9792662, 9809442, 16049940 and 3 more].
DLD catalyses a step that precedes the step catalysed by CS [PMID 3174635, 6824331, 9045657, 9792662, 9809442, 9933076 and 7 more]; SUCLG1 [PMID 1542694, 8076640, 9765290, 9765291, 10727444, 11477096 and 8 more]; SUCLG2 [PMID 1542694, 8076640, 9765290, 9765291, 10727444, 11477096 and 7 more].
DLST catalyses a step that precedes the step catalysed by SUCLG1 [PMID 1542694, 8076640, 9765290, 9765291, 10727444, 11477096 and 8 more]; SUCLG2 [PMID 1542694, 8076640, 9765290, 9765291, 10727444, 11477096 and 7 more].
FH catalyses a step that precedes the step catalysed by MDH1 [PMID 409634, 6625603, 9933076, 15565635]; SDHA, SDHB, SDHC, SDHD [PMID 6945861, 16774737, 17111171, 17111172].
Each of IDH3A, IDH3B, IDH3G catalyses a step that precedes the step catalysed by DHTKD1; DLD, DLST [PMID 1542694, 4336621, 10601238, 11477096, 14555658, 16737955 and 8 more].
MDH1 catalyses a step that precedes the step catalysed by CS; FH [PMID 9933076, 15565635].
MPC1 catalyses a step that precedes the step catalysed by DLAT, DLD, PDHA1, PDHB [PMID 4822737, 11945601, 12651851, 21908116, 22628558, 25748677 and 5 more]; PC [PMID 4822737, 4826475, 9585002, 9597748, 10229653, 11945601 and 14 more].
PC catalyses a step that precedes the step catalysed by CS [PMID 106132, 4826475, 6548474, 6824331, 9585002, 9597748 and 13 more]; MDH1.
Each of PDHA1, PDHB catalyses a step that precedes the step catalysed by CS [PMID 3174635, 6824331, 9045657, 9792662, 9809442, 9933076 and 7 more].
Each of SDHA, SDHB, SDHC, SDHD catalyses a step that precedes the step catalysed by FH [PMID 6945861, 8200987, 8682198, 14249115, 14946179, 15652751 and 15 more]; SUCLG1, SUCLG2 [PMID 6945861, 9765291].
SUCLG1 catalyses a step that precedes the step catalysed by DHTKD1 [PMID 2188967, 9727038, 9765290, 9765291, 10727444, 11752427 and 6 more]; DLAT [PMID 3174635, 9045657, 9765290, 9765291, 10727444, 13181903 and 5 more]; DLD [PMID 1429740, 1542694, 2188967, 2914958, 3174635, 7918575 and 23 more]; DLST [PMID 1542694, 2188967, 8076640, 9727038, 9765290, 9765291 and 13 more]; PDHA1, PDHB [PMID 3174635, 9045657, 9765290, 9765291, 10727444, 12372595 and 8 more]; SDHA, SDHB, SDHC, SDHD [PMID 6945861, 8682198, 9765290, 9765291, 10727444, 13181903 and 17 more].
SUCLG2 catalyses a step that precedes the step catalysed by DHTKD1 [PMID 2188967, 9727038, 9765290, 9765291, 10727444, 11752427 and 5 more]; DLAT [PMID 3174635, 9045657, 9765290, 9765291, 10727444, 13181903 and 4 more]; DLD [PMID 1429740, 1542694, 2188967, 2914958, 3174635, 7918575 and 22 more]; DLST [PMID 1542694, 2188967, 8076640, 9727038, 9765290, 9765291 and 12 more]; PDHA1, PDHB [PMID 3174635, 9045657, 9765290, 9765291, 10727444, 12372595 and 7 more]; SDHA, SDHB, SDHC, SDHD [PMID 6945861, 8682198, 9765290, 9765291, 10727444, 13181903 and 16 more].
Each of QH2, FADH2 is consumed under control of SDHA, SDHB, SDHC, SDHD.
Coenzyme A is consumed under control of DHTKD1, DLAT, DLD, DLST, PDHA1, PDHB, SUCLG1, SUCLG2.
acetyl-CoA is consumed under control of CS.
Each of hydron, NAD(+), NADH is consumed under control of MDH1.
succinyl-CoA is consumed under control of SUCLG1, SUCLG2.
ATP is consumed under control of PC.
succinic acid is consumed under control of SDHA, SDHB, SDHC, SDHD, SUCLG1, SUCLG2.
FAD is consumed under control of SDHA, SDHB, SDHC, SDHD [PMID 6945861].
hydrogencarbonate is consumed under control of PC [PMID 4826475, 6548474, 9585002, 9597748, 10229653, 12437512 and 4 more].
fumaric acid is consumed under control of FH, SDHA, SDHB, SDHC, SDHD.
oxaloacetic acid is consumed under control of CS, MDH1.
Each of citric acid, cis-aconitic acid is consumed under control of ACO2.
(S)-malic acid is consumed under control of FH, MDH1.
isocitric acid is consumed under control of ACO2, IDH3A, IDH3B, IDH3G.
2-oxoglutaric acid is consumed under control of DHTKD1, DLD, DLST.
pyruvic acid is consumed under control of DLAT, DLD, PC, PDHA1, PDHB.
coenzyme Q10 is consumed under control of SDHA, SDHB, SDHC, SDHD [PMID 8682198, 14249115, 14946179, 15652751, 15987702, 16143825 and 7 more].
Each of QH2, FADH2 is used to produce FAD, coenzyme Q10, succinic acid.
Coenzyme A is used to produce acetyl-CoA, succinyl-CoA.
acetyl-CoA is used to produce Coenzyme A, citric acid.
Each of hydron, NADH is used to produce (S)-malic acid, NAD(+).
succinyl-CoA is used to produce Coenzyme A, succinic acid.
Each of ATP, hydrogencarbonate is used to produce ADP, oxaloacetic acid, phosphate(3-).
succinic acid is used to produce FADH2, QH2, fumaric acid, succinyl-CoA.
NAD(+) is used to produce NADH, hydron, oxaloacetic acid.
Each of FAD, coenzyme Q10 is used to produce FADH2, QH2, fumaric acid.
fumaric acid is used to produce (S)-malic acid, FAD, coenzyme Q10, succinic acid.
oxaloacetic acid is used to produce (S)-malic acid, Coenzyme A, NAD(+), citric acid.
citric acid is used to produce cis-aconitic acid.
(S)-malic acid is used to produce NADH, fumaric acid, hydron, oxaloacetic acid.
isocitric acid is used to produce 2-oxoglutaric acid, cis-aconitic acid.
2-oxoglutaric acid is used to produce succinyl-CoA.
cis-aconitic acid is used to produce citric acid, isocitric acid.
pyruvic acid is used to produce ADP, acetyl-CoA, oxaloacetic acid, phosphate(3-).
ACO2 controls production of cis-aconitic acid, citric acid, isocitric acid.
CS controls production of Coenzyme A, citric acid.
Each of DHTKD1, DLST controls production of succinyl-CoA.
Each of DLAT, PDHA1, PDHB controls production of acetyl-CoA.
DLD controls production of acetyl-CoA, succinyl-CoA.
FH controls production of (S)-malic acid, fumaric acid.
Each of IDH3A, IDH3B, IDH3G controls production of 2-oxoglutaric acid.
MDH1 controls production of (S)-malic acid, NAD(+), NADH, hydron, oxaloacetic acid.
PC controls production of ADP, oxaloacetic acid, phosphate(3-).
Each of SDHA, SDHB, SDHC, SDHD controls production of FADH2, QH2, coenzyme Q10, fumaric acid, succinic acid; FAD [PMID 6945861].
Each of SUCLG1, SUCLG2 controls production of Coenzyme A, succinic acid, succinyl-CoA.
QH2 reacts with FADH2, fumaric acid.
Coenzyme A reacts with 2-oxoglutaric acid, pyruvic acid, succinic acid.
Each of acetyl-CoA, NADH reacts with oxaloacetic acid.
hydron reacts with NADH, oxaloacetic acid.
succinyl-CoA reacts with phosphate(3-).
ATP reacts with hydrogencarbonate, pyruvic acid.
succinic acid reacts with FAD, coenzyme Q10.
NAD(+) reacts with (S)-malic acid.
FAD reacts with coenzyme Q10.
hydrogencarbonate reacts with pyruvic acid.
FADH2 reacts with fumaric acid.
MPC1 controls transport of the chemical pyruvic acid.
Found in complexes with one another: DLAT, DLD, PDHA1, PDHB [PMID 11752427, 11795479, 14681455, 16436377, 19081061, 19240034 and 2 more].
Found in complexes with one another: DHTKD1, DLD, DLST [PMID 29211711].
Found in complexes with one another: SDHA, SDHB, SDHC, SDHD [PMID 11803021, 14681455, 30030361].
Found in complexes with one another: IDH3A, IDH3B, IDH3G [PMID 14555658, 14681455, 28098230, 28139779].
Found in complexes with one another: SUCLG1, SUCLG2 [PMID 14681455, 15234968, 32627745].